anthocyanidin sophoroside metabolism

6 reactions in ModelSEED biochemistry, ordered through shared intermediates.

1. R07877 (rxn07667): UDP-glucose + Pelargonidin 3-glucoside <=> UDP + H+ + Pelargonidin 3-O-sophoroside. EC 2.4.1.-, 2.4.1.297; dG'0 -1.4 +/- 0.6 kcal/mol (eQuilibrator)
2. RXN-8177.c (rxn24665): Pelargonidin 3-glucoside + UDP-GLUCOSE <=> UDP + H+ + Pelargonidin 3-O-sophoroside. EC 2.4.1.-; dG'0 -2.1 +/- 0.5 kcal/mol (eQuilibrator)
3. R07878 (rxn07668): UDP-glucose + Cyanidin 3-O-glucoside <=> UDP + H+ + Cyanidin 3-O-sophoroside. EC 2.4.1.-; dG'0 -1.4 +/- 0.6 kcal/mol (eQuilibrator)
4. RXN-8176.c (rxn24664): Cyanidin 3-O-glucoside + UDP-GLUCOSE <=> UDP + H+ + Cyanidin 3-O-sophoroside. EC 2.4.1.-; dG'0 -2.1 +/- 0.5 kcal/mol (eQuilibrator)
5. R07879 (rxn07669): UDP-glucose + Mirtillin <=> UDP + H+ + Delphinidin 3-O-sophoroside. EC 2.4.1.-; dG'0 -1.4 +/- 0.6 kcal/mol (eQuilibrator)
6. RXN-8178.c (rxn24666): Mirtillin + UDP-GLUCOSE <=> UDP + H+ + Delphinidin 3-O-sophoroside. EC 2.4.1.-; dG'0 -2.1 +/- 0.5 kcal/mol (eQuilibrator)

Classes: Anthocyanin Biosynthesis; Metabolic Clusters; Flavonoid Biosynthesis; Phenylpropanoid Derivative Biosynthesis; Secondary Metabolite Biosynthesis